Curated chemical-gene interactions, Comparative Toxicogenomics Database
Organism: Rattus norvegicus

Interactions in context:
- the compound inhibits the reaction [Oxidopamine results in decreased expression of BCL2 protein] (PMID 25446857)
- the compound inhibits the reaction [Oxidopamine results in increased cleavage of CASP3 protein] (PMID 25446857)
- the compound inhibits the reaction [Oxidopamine results in decreased expression of GCLC protein] (PMID 25446857)
- the compound inhibits the reaction [Oxidopamine results in decreased expression of GCLM protein] (PMID 25446857)
- the compound inhibits the reaction [Oxidopamine results in decreased expression of GSR protein] (PMID 25446857)
- the compound inhibits the reaction [Oxidopamine results in decreased expression of GSTP1 protein] (PMID 25271104)
- the compound inhibits the reaction [Oxidopamine results in increased phosphorylation of MAPK8 protein] (PMID 25446857)
- the compound inhibits the reaction [Oxidopamine results in increased phosphorylation of MAPK9 protein] (PMID 25446857)
- the compound inhibits the reaction [Oxidopamine results in increased cleavage of PARP1 protein] (PMID 25446857)
- the compound inhibits the reaction [Oxidopamine results in decreased expression of SOD1 protein] (PMID 25446857)
- the compound inhibits the reaction [Oxidopamine results in decreased expression of TH protein] (PMID 25446857)

Effects on cell and tissue processes:
- the compound inhibits the reaction [Oxidopamine results in increased lipid oxidation], in Basal Ganglia (PMID 25446857)
- the compound inhibits the reaction [Oxidopamine results in increased positive regulation of JNK cascade], in Basal Ganglia (PMID 25446857)
- the compound inhibits the reaction [Oxidopamine results in increased positive regulation of p38MAPK cascade], in Basal Ganglia (PMID 25446857)

Compound: salvin (MeSH C018381)
